Methoxychlor
Gallus gallus, Comparative Toxicogenomics Database, MeSH D008731

Methoxychlor results in increased expression of protein:
- GPT (PMID 40020905)

Methoxychlor results in increased expression of mRNA:
- VTG2 (PMID 14551996)

Interactions in context:
- Methoxychlor inhibits the reaction [[6-fluorotestosterone co-treated with Norgestrel] binds to and results in increased activity of AR protein] (PMID 33049310)
- Methoxychlor binds to and results in increased activity of ESR1 protein (PMID 33049310)
- Methoxychlor inhibits the reaction [moxestrol results in increased expression of VTG2 mRNA] (PMID 14551996)

Effects on cell and tissue processes:
- Methoxychlor affects glucose metabolic process, in Serum (PMID 40020905)
- [Methoxychlor affects glucose metabolic process] which results in decreased abundance of Glucose, in Serum (PMID 40020905)
- Methoxychlor affects intestinal epithelial cell development, in Jejunum (PMID 40020905)
- Methoxychlor results in increased lactate dehydrogenase activity, in Serum (PMID 40020905)
- Methoxychlor results in increased leukocyte migration involved in inflammatory response, in Liver (PMID 40020905)
- Methoxychlor results in increased necrotic cell death, in Hepatocytes (PMID 40020905)
